Pathway figure: Key signaling pathways involved in genetic methylation of lymphoid malignancies
Paper: Genetic methylation and lymphoid malignancies: biomarkers of tumor progression and targeted therapy. Xia Zhao, et al. Biomark Res. 2013;1:24-24. PMC4101819, Figure 1
Candidate Homo sapiens genes, from OCR of the figure and alias matching: APC, GSK3B, CTNNB1, MDM2

Caption: Key signaling pathways involved in genetic methylation of lymphoid malignancies. In WNT pathway, WNT binds to Frizzled and LRP to phosphorylate Dvl and downstream degrades complex containing APC, AXIN, CK1α, PPP2R4 and GSK-3β. β-catenin is then released and translocated into the nucleus, activating target gene expression. In JAK-STAT pathway, cytokines bind to transmembrane receptors and activate JAKs, who then activate transcription factors STATs. STATs then translocate into the nucleus and initiate target gene transcription. P53 is an important tumor suppressor, and functions through both transcription dependent and independent ways. MDM2 is the main negative regulator of p53. In lymphoid malignancies, important negative regulatory genes (indicated in yellow) are found hypermethylated and down-regulated, resulting in aberrantly activated signaling in tumor cells. Targeted therapies for specific WNT and JAK-STAT signaling pathways under preclinical and clinical evaluations are listed.
